Ilp3
Organism: Drosophila melanogaster
Protein name: Insulin-like peptide 3

Receptors in cell-cell communication lists:
InR (Insulin-like receptor): listed by FlyPhoneDB, FlyPhoneDB2; INSULIN signaling pathway; high rank; annotation
Nepl4: listed by FlyPhoneDB2; other; low rank; prediction
PGRP-LC (Peptidoglycan-recognition protein LC): listed by FlyPhoneDB2; other; low rank; prediction
Tollo (Toll-like receptor Tollo): listed by FlyPhoneDB2; other; low rank; prediction
if (Integrin alpha-PS2): listed by FlyPhoneDB2; other; moderate rank; prediction
put (Receptor protein serine/threonine kinase put): listed by FlyPhoneDB2; other; moderate rank; prediction